Pathway: L-isoleucine biosynthesis
Organism: Pyropia yezoensis (Susabi-nori) (Porphyra yezoensis)

Class: Amino-acid biosynthesis

Sub-pathway: L-isoleucine from 2-oxobutanoate
Step 1 of 4: Acetolactate synthase large subunit, gene ilvB, UniProt Q1XDF6, EC 2.2.1.6
  2 pyruvate + H(+) = (2S)-2-acetolactate + CO2 [RHEA:25249]
  Cofactors: Mg(2+), thiamine diphosphate
  Location: Plastid, chloroplast
Step 1 of 4: Acetolactate synthase small subunit, gene ilvH, UniProt Q1XDQ7, EC 2.2.1.6
  2 pyruvate + H(+) = (2S)-2-acetolactate + CO2 [RHEA:25249]
  Location: Plastid, chloroplast
